Automatic matches of the figure's words to Homo sapiens gene names (unchecked): NLRP3, IL1B, TLR4, CASP1

Caption: The main mechanisms of Kupffer cell activation during chronic ethanol exposure. Step 1: An increase in intestinal permeability, leading to the release of LPS into the systemic circulation and activation of the TLR4 receptor. Step 2: Activation of the complement system, in particular via LPS. Steps 1 and 2 lead to the production of chemokines, cytokines, and other pro-inflammatory mediators. Step 3: Oxidative metabolism of ethanol; ROS and acetaldehyde lead to an increase in TXNIP expression, activation of the NLRP3 inflammasome, and the production of pro-inflammatory cytokines (ii). Step 4: Hepatocyte damage due to the oxidative metabolism of ethanol results in the release of danger signals, including ATP. Step 5: Ethanol induces the expression of P2X7R, further sensitizing the cell to danger signals like ATP. Step 6: ATP activates the NLRP3 inflammasome via purinergic receptors. Step 7: Release of the chemokines, cytokines, and inflammatory mediators produced upstream. Abbreviations: DAMP: danger-associated molecular pattern; LPS: lipopolysaccharides; ROS: reactive oxygen species; TXNIP: thioredoxin interacting protein.
Paper: The Purinergic P2X7 Receptor-NLRP3 Inflammasome Pathway: A New Target in Alcoholic Liver Disease?. Brendan Le Daré, et al. Int J Mol Sci. 2021 Feb;22(4):2139. PMC7926651, Figure 4
Pathway figure: Main mechanisms of Kupffer cell activation during chronic ethanol exposure
